4-O-[(D-ribitylphospho)(n)-D-ribitylphospho-(2R)-glycerylphospho]-N-acetyl-beta-D-mannosaminyl-(1->4)-N-acetyl-alpha-D-glucosaminyl di-trans,octa-cis-undecaprenyl diphosphate (cpd43377) in ModelSEED biochemistry

Formed in:
- CDP-ribitol + 4-O-[1-D-ribitylphospho-(2R)-1-glycerylphospho]-N-acetyl-beta-D-mannosaminyl-(1->4)-N-acetyl-alpha-D-glucosaminyl di-trans,octa-cis-undecaprenyl diphosphate <=> CMP + H+ + 4-O-[(D-ribitylphospho)(n)-D-ribitylphospho-(2R)-glycerylphospho]-N-acetyl-beta-D-mannosaminyl-(1->4)-N-acetyl-alpha-D-glucosaminyl di-trans,octa-cis-undecaprenyl diphosphate (rxn51957)
Consumed in:
- UDP-glucose + 4-O-[(D-ribitylphospho)(n)-D-ribitylphospho-(2R)-glycerylphospho]-N-acetyl-beta-D-mannosaminyl-(1->4)-N-acetyl-alpha-D-glucosaminyl di-trans,octa-cis-undecaprenyl diphosphate <=> UDP + H+ + 4-O-[(2-beta-D-glucosyl-D-ribitylphospho)(n)-D-ribitylphospho-(2R)-glycerylphospho]-N-acetyl-beta-D-mannosaminyl-(1->4)-N-acetyl-alpha-D-glucosaminyl di-trans,octa-cis-undecaprenyl diphosphate (rxn48596)